Pathway figure: Signaling pathways in cancer-associated fibroblasts and targeted therapy for cancer
Paper: Signaling pathways in cancer-associated fibroblasts and targeted therapy for cancer. Fanglong Wu, et al. Signal Transduct Target Ther. 2021;6:218. PMC8190181, F3
Candidate Homo sapiens genes, from OCR of the figure and alias matching: HGF, CXCL12, EGFR, PDK1, MTOR, PTEN, BMP2, NODAL, SMAD2, SMAD3, CXCR4, IGF2, CXCL5, VCAM1, CD44, SPARC
Candidate Mus musculus genes, from OCR of the figure and alias matching: Caf, Hgf, Cxcl12, Egfr, Pdk1, Mtor, Pten, Bmp2, Nodal, Smad2, Smad3, Cxcr4, Igf2, Cxcl5, Cd44, Sparc

Caption: PI3K/AKT/mTOR signaling pathway in CAFs and the crosstalk of CAFs with cancer cells. In the CAFs, by the receptor–ligand binding, activated phosphatidylinositol-3-kinase (PI3K) can phosphorylate phosphatidylinositol-4,5-bisphosphate (PIP2) to phosphatidylinositol-3,4,5-trisphosphate (PIP3), while miRNA-21 could attenuate the inhibition of phosphatase and tensin homolog (PTEN) on PIP3. As a result, PIP3 activated phosphoinositide-dependent kinase 1 (PDK1)/AKT signaling cascade to transfer the rapamycin target protein (mTOR) into the nuclei, subsequently regulating the expression of targeted genes associated with differentiation into CAFs and motility, etc. Notch signaling pathway was also involved in CAF differentiation via AKT signaling pathway. B7-H3 promoted AKT phosphorylation for proliferation in CAFs, while AKT phosphorylation was involved in the inhibitory effects on the migration mediated by GW4064. Similarly, CAF-derived HGF, IGF-2, IL-22, and CXCL5 can activate PI3K/AKT/mTOR signaling axis, while CXCL12 can inhibit PTEN. Nodal-induced activation of Smad2/3 could activate AKT phosphorylation and lncRNA UCA1 collaborated with mTOR. Consequently, CAF-mediated PI3K/AKT signaling pathway regulated the cell proliferation, migration, and stemness in cancer cells. FXR farnesoid X receptor, HGF hepatocyte growth factor, IGR insulin growth factor receptor, GPER G-protein-coupled estrogen receptor, EGFR epidermal growth factor receptor, VEGFR vascular endothelial growth factor, DAPT, N-[N-(3,5-difluorophenacetyl)-l-alanyl]-S-phenylglycine t-butyl ester, VCAM-1 vascular cell adhesion molecule-1, SPARC secreted protein acidic and rich in cysteine
